# phosphatidylinositol phospholipase C, delta
KEGG ortholog K05857
Symbol: PLCD
EC: 3.1.4.11

## Reactions catalysed
- 1-Phosphatidyl-D-myo-inositol + H2O <=> Inositol 1-phosphate + 1,2-Diacyl-sn-glycerol (R03332)
- 1-Phosphatidyl-D-myo-inositol 4,5-bisphosphate + H2O <=> D-myo-Inositol 1,4,5-trisphosphate + 1,2-Diacyl-sn-glycerol (R03435)
- 1-Phosphatidyl-1D-myo-inositol 4-phosphate + H2O <=> 1D-myo-Inositol 1,4-bisphosphate + 1,2-Diacyl-sn-glycerol (R10952)

## Pathways
- Inositol phosphate metabolism (map00562)
- Metabolic pathways (map01100)
- Calcium signaling pathway (map04020)
- Phosphatidylinositol signaling system (map04070)
- Thyroid hormone signaling pathway (map04919)
- AGE-RAGE signaling pathway in diabetic complications (map04933)
- Shigellosis (map05131)

## Modules
- Inositol phosphate metabolism, PI=> PIP2 => Ins(1,4,5)P3 => Ins(1,3,4,5)P4 (M00130)

## Diseases
- Nonsyndromic congenital nail disorder (H01307)

## Functional classification
- KEGG Orthology (KO) > Brite Hierarchies > Protein families: genetic information processing > Membrane trafficking
- Enzymes > 3. Hydrolases > 3.1  Acting on ester bonds > 3.1.4  Phosphoric-diester hydrolases > 3.1.4.11  phosphoinositide phospholipase C
- Membrane trafficking > Exocytosis > Calcium ion-dependent exocytosis > Phospholipases
- Membrane trafficking > Endocytosis > Macropinocytosis > Phospholipase C

## Genes in model organisms
- Homo sapiens (human): PLCD3, PLCD1, PLCD4
- Mus musculus (house mouse): Plcd1, Plcd4, Plcd3
- Caenorhabditis elegans (nematode): plc-4
- Saccharomyces cerevisiae (budding yeast): PLC1
- Arabidopsis thaliana (thale cress): AT2G40116, PLC2, PLC9, PLC8, AT3G55940, PLC1, PLC5, PLC4
- Rattus norvegicus (rat): Plcd4, Plcd1, Plcd3
- Danio rerio (zebrafish): plcd1b, plcd1a, plcd4b, plcd3b, plcd4a, plcd3a
- Schizosaccharomyces pombe (fission yeast): plc1
- Oryza sativa japonica (Japanese rice): 4332497, 4337686, 4344391, 4352524

## Cross-references
- GO: 0004435

## References
- Lee SB and Rhee SG. Molecular cloning, splice variants, expression, and purification of phospholipase C-delta 4. J Biol Chem 271:25-31 (1996) PMID:8550568
- Suh PG et al. Multiple roles of phosphoinositide-specific phospholipase C isozymes. BMB Rep 41:415-34 (2008) doi:10.5483/bmbrep.2008.41.6.415
